Curated chemical-gene interactions, Comparative Toxicogenomics Database
Organism: Cricetulus griseus

Interactions in context:
- the compound binds to and results in decreased activity of AR protein (PMID 18310895)

Effects on cell and tissue processes:
- the compound results in increased apoptotic process, in CHO Cells (PMID 39216304)
- Luteolin inhibits the reaction [the compound results in increased apoptotic process], in CHO Cells (PMID 39216304)
- the compound results in decreased cellular metabolic process, in CHO Cells (PMID 39216304)
- Luteolin inhibits the reaction [the compound results in decreased cellular metabolic process], in CHO Cells (PMID 39216304)
- the compound affects regulation of mitochondrial membrane potential, in CHO Cells, Mitochondria (PMID 39216304)
- Luteolin affects the reaction [the compound affects regulation of mitochondrial membrane potential], in CHO Cells, Mitochondria (PMID 39216304)

Compound: bisphenol A (MeSH C006780)
